Organism: Homo sapiens
Category: Metabolite Pathway / Drug Action

Summary
Nalbuphine (also known as Rubuphine and Nubain) is a competitive antagonist of mu-type and kappa-type opioid receptor in the central nervous system (CNS). Nalbuphine is also a type of medication that are mainly used for treat pain. Binding of nalbuphine can prevent the effects that caused by endogenous opioids, which results in antagonization of effects of opiates such as respiratory depression or drug craving.

Steps
1. Transport: Potassium [Cytoplasm] => Potassium [Extracellular Space]; transporter: Nicotinic Acetylcholine Receptor (CHRNB2, CHRNA4), Voltage Gated Potassium Channel (KCND2, KCNIP2)
2. Transport: Sodium [Extracellular Space] => Sodium [Cytoplasm]; transporter: Sodium channel (SCN10A, SCN1B), Nicotinic Acetylcholine Receptor (CHRNB2, CHRNA4)
3. Transport: Calcium [Extracellular Space] => Calcium [Cytoplasm]; transporter: L type Calcium channel (CACNA2D2, CACNB1, CACNA1A), Nicotinic Acetylcholine Receptor (CHRNB2, CHRNA4), Glutamate receptor ionotropic (GRIN3A, GRIN2A, GRIN1)
4. Transport: Norepinephrine => Norepinephrine [Extracellular Space]
5. Transport: Sodium [Extracellular Space] + Norepinephrine [Extracellular Space] => Norepinephrine + Sodium; transporter: Sodium-dependent noradrenaline transporter (SLC6A2)
6. Transport: Serotonin => Serotonin [Extracellular Space]
7. Transport: Sodium [Extracellular Space] + Serotonin [Extracellular Space] => Serotonin + Sodium; transporter: Sodium-dependent serotonin transporter (SLC6A4)
8. Transport: Sodium [Extracellular Space] + Dopamine [Extracellular Space] => Dopamine + Sodium; transporter: Sodium-dependent dopamine transporter (SLC6A3)
9. Transport: Dopamine => Dopamine [Extracellular Space]
10. Adenosine triphosphate [Neuron, Cytoplasm] + Water [Neuron, Cytoplasm] + 3 Sodium [Neuron, Cytoplasm] + 2 Potassium [Neuron, Extracellular Space] => Adenosine diphosphate [Neuron, Cytoplasm] + Phosphate [Neuron, Cytoplasm] + 3 Sodium [Neuron, Extracellular Space] + 2 Potassium [Neuron, Cytoplasm]; enzyme: Sodium/potassium ATPase (ATP1A3, ATP1A2, FXYD2, ATP1B3, ATP1A4, ATP1B2, ATP1B1, ATP1A1) in Cell Membrane; EC 3.6.3.9
11. Pro-opiomelanocortin (POMC) => Beta-endorphin (POMC); enzyme: Neuroendocrine convertase 2 (PCSK2); EC 3.4.21.94
12. Transport: Beta-endorphin (POMC) => Beta-endorphin (POMC) [Extracellular Space]

Regulation
Activation (+): Norepinephrine activation of Alpha-1A adrenergic receptor; Alpha-1A adrenergic receptor (ADRA1A) [Cell Membrane]; Norepinephrine [Extracellular Space]
Activation (+): Dopamine activation of dopamine receptor; Dopamine [Extracellular Space]; D(1A) dopamine receptor (DRD1) [Cell Membrane]
Inhibition (-): Nalbuphine inhibiton of Mu-type opioid receptor; Nalbuphine; Mu-type opioid receptor (OPRM1)
Inhibition (-): Kappa-type opioid receptor (OPRK1); Nalbuphine inhibiton of Kappa-type opioid receptor; Nalbuphine
Activation (+): Beta-Endorphin activation of Mu-Type Receptor; Beta-endorphin (POMC) [Extracellular Space]; Mu-type opioid receptor (OPRM1) [Cell Membrane]
Activation (+): Serotonin activate of 5-hydroxytryptamine receptor 1A; 5-hydroxytryptamine receptor 1A (HTR1A) [Cell Membrane]; Serotonin [Extracellular Space]

Linked pathways
Nalbuphine inhibiton of Kappa-type opioid receptor; Nalbuphine inhibiton of Mu-type opioid receptor; Beta-Endorphin activation of Mu-Type Receptor; Serotonin activate of 5-hydroxytryptamine receptor 1A; Norepinephrine activation of Alpha-1A adrenergic receptor; Dopamine activation of dopamine receptor

Proteins
Sodium/potassium-transporting ATPase subunit alpha-3 (ATP1A3, P13637); Alpha-1A adrenergic receptor (ADRA1A, P35348); Glutamate [NMDA] receptor subunit 3A (GRIN3A, Q8TCU5); Kappa-type opioid receptor (OPRK1, P41145); Sodium channel subunit beta-1 (SCN1B, Q07699); ATPase, (Na+)/K+ transporting, beta 4 polypeptide (B7ZKV8); Beta-endorphin (POMC, P01203); Sodium channel protein type 10 subunit alpha (SCN10A, Q9Y5Y9); Sodium/potassium-transporting ATPase subunit gamma (FXYD2, P54710); Sodium/potassium-transporting ATPase subunit beta-3 (ATP1B3, P54709); Sodium-dependent noradrenaline transporter (SLC6A2, P23975); Neuroendocrine convertase 2 (PCSK2, P16519); Neuronal acetylcholine receptor subunit alpha-4 (CHRNA4, P43681); Pro-opiomelanocortin (POMC, P01189); D(1A) dopamine receptor (DRD1, P21728); Neuronal acetylcholine receptor subunit beta-2 (CHRNB2, P17787); Sodium-dependent serotonin transporter (SLC6A4, P31645); Sodium/potassium-transporting ATPase subunit beta-1 (ATP1B1, P05026); Sodium/potassium-transporting ATPase subunit beta-2 (ATP1B2, P14415); Sodium/potassium-transporting ATPase subunit alpha-4 (ATP1A4, Q13733); Sodium/potassium-transporting ATPase subunit alpha-1 (ATP1A1, P05023); Voltage-dependent calcium channel subunit alpha-2/delta-2 (CACNA2D2, Q9NY47); Sodium-dependent dopamine transporter (SLC6A3, Q01959); Voltage-dependent P/Q-type calcium channel subunit alpha-1A (CACNA1A, O00555); Mu-type opioid receptor (OPRM1, P35372); Glutamate [NMDA] receptor subunit zeta-1 (GRIN1, Q05586); 5-hydroxytryptamine receptor 1A (HTR1A, P08908); Voltage-dependent L-type calcium channel subunit beta-1 (CACNB1, Q02641); Kv channel-interacting protein 2 (KCNIP2, Q9NS61); Glutamate [NMDA] receptor subunit epsilon-1 (GRIN2A, Q12879); Potassium voltage-gated channel subfamily D member 2 (KCND2, Q9NZV8); Sodium/potassium-transporting ATPase subunit alpha-2 (ATP1A2, P50993)

Metabolites
Adenosine diphosphate; Adenosine triphosphate; Calcium; Dopamine; Nalbuphine; Norepinephrine; Phosphate; Potassium; Serotonin; Sodium; Water

References
PMID 2841104, PMID 8060324, PMID 7624359, PMID 7869844, PMID 7905839, PMID 7957926, PMID 7891175, PMID 11176968, PMID 10049321, PMID 8898206, PMID 1385409, PMID 1309651, PMID 7916667, PMID 9880589, PMID 10766861, PMID 10762351, PMID 9839820, PMID 16641997

Pathway: Nalbuphine Action Pathway (SMP0000691, PW000668)